Compound: N1-(3,4-Dihydroxybenzoyl)-N8,N'8-citryl-bis(spermidine)
KEGG compound C22069

Properties
Formula: C27H46N6O8
Exact mass: 582.3377
Mol weight: 582.69

Reactions
N1-(3,4-Dihydroxybenzoyl)-N8-citryl spermidine + Spermidine + ATP <=> N1-(3,4-Dihydroxybenzoyl)-N8,N'8-citryl-bis(spermidine) + AMP + Diphosphate (R12599, EC 6.3.2.-)
N8,N'8-Citryl-bis(spermidine) + 3,4-Dihydroxybenzoyl-[aryl-carrier protein] <=> N1-(3,4-Dihydroxybenzoyl)-N8,N'8-citryl-bis(spermidine) + Aryl-carrier protein (R12600)
N1-(3,4-Dihydroxybenzoyl)-N8,N'8-citryl-bis(spermidine) + 3,4-Dihydroxybenzoyl-[aryl-carrier protein] <=> Petrobactin + Aryl-carrier protein (R12601)

Pathways
Biosynthesis of various siderophores (map00975)
Metabolic pathways (map01100)
Biosynthesis of secondary metabolites (map01110)

Cross-references
PubChem: 405226297
ChEBI: 182946
